Pathway figure: Activated and inactivated canonical Wnt signaling
Paper: Targeting the Wnt Signaling Pathway in Liver Fibrosis for Drug Options: An Update. Kristina Duspara, et al. J Clin Transl Hepatol. 2021 Dec 28;9(6):960-971. PMC8666372, F3
Automatic matches of the figure's words to Homo sapiens gene names (unchecked): DKK1, LRP6, LRP5, APC, SFRP5, WIF1

Caption: When Wnt signaling is off, β-catenin (in a multiprotein complex with GSK-3β, axin, CK1α, β-TrCP and APC) is phosphorylated by GSK-3β and CK1α and ubiquitinated by β-TrCP. In the end, β-catenin is degraded by the proteosome. When Wnt signaling is on, Dvl inhibits β-catenin phosphorylation by inhibiting GSK-3β activity. The Wnt-Fz-LPR5/6 heterotrimer coordinates Dvl activation, dissociating the multiprotein complex and resulting in the inactivation of GSK-3β (no phosphorylation anymore). Unphosphorylated β-catenin increases, then migrates to the nucleus and links to TCF/LEF and CBP. The TCF/β-catenin complex links DNA and leads to transcription of Wnt target genes. Antifibrotic compounds that inhibit Wnt signaling and prevent liver fibrosis are DKK1, niclosamide, sFRP5, SB-216763, PRI-724, ICG-001, and PSH. GSK-3ß, glycogen synthase kinase-3 beta; CK1α, casein kinase 1 alpha; ß-TrCP, beta-transducin repeat containing protein; APC, adenomatous polyposis coli; ß-TrCP; Dvl , Disheveled gene; Wnt-Fz-LPR 5/6, Wnt-Frizzled transmembrane receptor-low-density lipoprotein receptor-related protein 5/6; TCF/LEF, T cell-specific transcription factor/lymphoid enhancer binding factor; CBP, cyclic-AMP response element-binding protein; DKK1, dickkopf-related protein 1.
